Ortholog: oxytocin receptor
KEGG ortholog K04229
Symbol: OXTR

## Pathways
  Calcium signaling pathway (map04020)
  cAMP signaling pathway (map04024)
  Neuroactive ligand-receptor interaction (map04080)
  Hormone signaling (map04081)
  Oxytocin signaling pathway (map04921)

## Functional classification
  KEGG Orthology (KO) > Brite Hierarchies > Protein families: signaling and cellular processes > G protein-coupled receptors
  G protein-coupled receptors > Rhodopsin family > Peptide > Oxytocin

## Genes in model organisms
  Homo sapiens (human): OXTR
  Mus musculus (house mouse): Oxtr
  Rattus norvegicus (rat): Oxtr
  Danio rerio (zebrafish): oxtra, oxtrb

## Cross-references
  GO: 0004990
  TC: 9.A.14.10.4

## References
  Kimura T et al. Structure and expression of a human oxytocin receptor. Nature 356:526-9 (1992) PMID:1313946
